Organism: Helianthus annuus (Common sunflower)

Member: Stearoyl-[acyl-carrier-protein] 9-desaturase, chloroplastic, UniProt Q96456, EC 1.14.19.2
  octadecanoyl-[ACP] + 2 reduced [2Fe-2S]-[ferredoxin] + O2 + 2 H(+) = (9Z)-octadecenoyl-[ACP] + 2 oxidized [2Fe-2S]-[ferredoxin] + 2 H2O [RHEA:11776]
  Cofactors: Fe(2+)
  Location: Plastid, chloroplast. Plastid
  Function: Converts stearoyl-ACP to oleoyl-ACP by introduction of a cis double bond between carbons 9 and 10 of the acyl chain.

Pathway: fatty acid metabolism (lipid metabolism) in Helianthus annuus (Common sunflower).
